Organism: Mycobacterium bovis (strain BCG / Pasteur 1173P2)

Member: Elongation factor P, gene efp (BCG_2556c), UniProt A1KLN1
  Location: Cytoplasm
  Function: Involved in peptide bond synthesis. Stimulates efficient translation and peptide-bond synthesis on native or reconstituted 70S ribosomes in vitro. Probably functions indirectly by altering the affinity of the ribosome for aminoacyl-tRNA, thus increasing their reactivity as acceptors for peptidyl transferase.
  Evidence for the pathway: by sequence model

Pathway: polypeptide chain elongation (protein biosynthesis) in Mycobacterium bovis (strain BCG / Pasteur 1173P2).
